Pathway: dUMP biosynthesis
Organism: Salmonella agona (strain SL483)

Class: Pyrimidine metabolism

Sub-pathway: dUMP from dCTP (dUTP route)
Step 1 of 2: dCTP deaminase, gene dcd (SeAg_B2248), UniProt B5EXU9, EC 3.5.4.13
  dCTP + H2O + H(+) = dUTP + NH4(+) [RHEA:22680]
  Evidence for the pathway: by sequence model
Step 2 of 2: Deoxyuridine 5'-triphosphate nucleotidohydrolase, gene dut (SeAg_B3948), UniProt B5EXE4, EC 3.6.1.23
  dUTP + H2O = dUMP + diphosphate + H(+) [RHEA:10248]
  Cofactors: Mg(2+)
  Evidence for the pathway: by sequence model
